Combination of Immune Checkpoint Blockade and Angiogenesis Inhibitors in the Treatment of Advanced Non-Small Cell Lung Cancer
The Combination of Immune Checkpoint Blockade and Angiogenesis Inhibitors in the Treatment of Advanced Non-Small Cell Lung Cancer. Sijia Ren, et al. Front Immunol. 2021;12:689132. PMC8206805, F1

Monoclonal antibodies and small molecules targeting VEGF/VEGFR signaling in tumor angiogenesis. Monoclonal antibodies and small molecule TKIs targeting the VEGFA/VEGFR-2/PLCγ/Raf/PI3K signaling pathway could inhibit tumor angiogenesis and improve the efficiency of anticancer treatments. VEGF, Vascular Endothelial Growth Factor; VEGFR, Vascular Endothelial Growth Factor Receptor; TKI, Tyrosine Kinase Inhibitor; PI3K, Phosphoitide 3-Kinase; AKT, serine/threonine-specific protein kinase; mTOR, mammalian target of rapamycin; PLCγ, Phospholipase C γ; PI3P, Phosphatidylinositol 3-Phosphate; IP3, Inositol Triphosphate; DAG, Diacyl Glycerol; pKC, Protein Kinase C; MEK, Mitogen-activated protein kinase; MAPK, Mitogen Activated Protein Kinase.
